fexofenadine
Mus musculus, Comparative Toxicogenomics Database, MeSH C093230

Fexofenadine results in decreased expression of mRNA:
- Abcb11, Apoe, Mlxipl (PMID 24852568)
- Nos2 (PMID 17910814)

Fexofenadine results in increased expression of mRNA:
- Slco1b2 (PMID 24852568)

Interactions in context:
- ABCB1A protein affects the export of fexofenadine (PMID 15821041)
- ABCC2 protein results in increased export of fexofenadine (PMID 18245269)
- ABCC3 protein affects the transport of fexofenadine (PMID 18245269)
- Adenosine Triphosphate promotes the reaction [ABCC3 protein affects the transport of fexofenadine] (PMID 18245269)
- APOE gene mutant form inhibits the reaction [fexofenadine results in decreased expression of MLXIPL mRNA] (PMID 24852568)
- APOE protein results in decreased susceptibility to [Dietary Fats co-treated with fexofenadine] (PMID 24852568)
- [fexofenadine co-treated with Dietary Fats co-treated with APOE gene mutant form] results in decreased expression of CKM protein (PMID 25020133)
- [fexofenadine co-treated with Dietary Fats co-treated with APOE gene mutant form] results in decreased expression of IL1A protein (PMID 25020133)
- [fexofenadine co-treated with Dietary Fats co-treated with APOE gene mutant form] results in increased abundance of Cholesterol, LDL (PMID 25020133)
- [fexofenadine co-treated with Dietary Fats co-treated with APOE gene mutant form] results in increased expression of CCL3 protein (PMID 25020133)
- [fexofenadine co-treated with Dietary Fats co-treated with APOE gene mutant form] results in increased expression of NOS2 mRNA (PMID 25020133)
- [fexofenadine co-treated with Dietary Fats co-treated with APOE gene mutant form] results in increased expression of NOS3 mRNA (PMID 25020133)
- fexofenadine binds to and results in decreased activity of HRH1 protein (PMID 19652466)
- fexofenadine inhibits the reaction [Lipopolysaccharides results in increased expression of NOS2 mRNA] (PMID 17910814)

Effects on cell and tissue processes:
- [Diquat affects benzene metabolic process] which results in decreased abundance of fexofenadine, in Kidney (PMID 36851058)
- [fexofenadine co-treated with Dietary Fats co-treated with APOE gene mutant form] results in decreased mast cell migration, in Aorta (PMID 25020133)
- [fexofenadine co-treated with Dietary Fats co-treated with APOE gene mutant form] results in decreased positive regulation of macrophage differentiation, in Aorta (PMID 25020133)
- fexofenadine results in decreased triglyceride biosynthetic process, in Serum (PMID 24852568)
- fexofenadine results in increased triglyceride biosynthetic process, in Liver (PMID 24852568)
